One subsystem of OptFlux repository model iCY1106, a genome-scale metabolic model of an organism that the file does not name: 4 reactions and 1 gene.

reaction | equation | compartment | EC | gene rule | PMID
Oxidoreductases | nad+ + cis-Chlorobenzene dihydrodiol → NADH + H+ + Tetrachlorocatechol | mitochondrion | 1.3.1.- | MA-182-187 | -
Oxidoreductases | NADP+ + cis-Chlorobenzene dihydrodiol → NADPH + H+ + Tetrachlorocatechol | mitochondrion | 1.3.1.- | MA-182-187 | -
Oxidoreductases | nad+ + cis-2,3-Dihydrodiol 1,1,1-Trichloro-2,2-bis(4'-chlorophenyl)ethane → NADH + H+ + 2,3-Dihydroxy 1,1,1-Trichloro-2,2-bis(4'-chlorophenyl)ethane | mitochondrion | 1.3.1.- | MA-182-187 | -
Oxidoreductases | NADP+ + cis-2,3-Dihydrodiol 1,1,1-Trichloro-2,2-bis(4'-chlorophenyl)ethane → NADPH + H+ + 2,3-Dihydroxy 1,1,1-Trichloro-2,2-bis(4'-chlorophenyl)ethane | mitochondrion | 1.3.1.- | MA-182-187 | -

Subsystem: Xenobiotics Biodegradation and Metabolism:Chlorocyclohexane and chlorobenzene degradation